# ytfP to opuD operon

Organism: Bacillus subtilis 168
Source: SubtiWiki

Genes in order:
1. ytfP (BSU_30060): unknown
2. opuD (BSU_30070): glycine betaine transporter

Sigma factor: sigA, sigB
